C4BPB (complement component 4 binding protein, beta)
Signalling relations curated in SPIKE. Organism: Homo sapiens.

Member of: C4BP (complex)